# Centanafadine
KEGG drug group DG01858

[Class]
* Neuropsychiatric agent
* DG03059  Noradrenalin and dopamine reuptake inhibitor (NDRI)

[Members]
* D10697  Centanafadine (USAN/INN)
* D10698  Centanafadine hydrochloride (USAN)
